MNXR168382: pyruvate, phosphate dikinase

Reaction: L-histidyl/L-threonyl-[pyruvate, phosphate dikinase] + ATP + phosphate = N(tele)-phospho-L-histidyl/L-threonyl-[pyruvate, phosphate dikinase] + diphosphate + AMP
Not balanced or not checked.
EC numbers: 2.7.9.1 (pyruvate, phosphate dikinase)

The same reaction in each source database:
- Rhea 43684: L-histidyl/L-threonyl-[pyruvate, phosphate dikinase] + phosphate + ATP = N(tele)-phospho-L-histidyl/L-threonyl-[pyruvate, phosphate dikinase] + AMP + diphosphate + H(+)
